Data on one enzyme class from the literature (BRENDA) (part 17 of 17)

Enzyme: EC 2.7.11.17: Ca2+/calmodulin-dependent protein kinase.
Names used:
- CaMKII; further papers [Said 2008, Yousif 2008, Taschner 2008, Wang 2008b, Suzuki 2008, Mizutani 2008, Backs 2008, Sanchez-Blazquez 2008, Skibinska-Kijek 2008, Jiang 2008, Aiba 2010, Luo 2008, Chen 2009, Perrino 2011, Salzano 2012, Hoffman 2011, Coultrap 2010, Ashpole 2012, Sierra 2013, Fischer 2013, Magupalli 2013, Bele 2016, Gentzel 2015, Yavuz 2020, Wang 2019]
- CaMKII (isozyme); Homo sapiens [Ishida 2008]
- CaMKII-alpha; Mus musculus [Matsumoto 2008b]
- CaMKIIa (isozyme); Rattus norvegicus [Chen 2008]
- CaMKIIalpha; Mus musculus, Rattus norvegicus, Homo sapiens, Xenopus laevis [Robison 2005, BRENDA reference 666122, Wang 2008a, Suzuki 2008, Zhang 2008, Hoffman 2013, Hoffman 2011, Coultrap 2014, Gentzel 2015]
- CaMKIIbeta; Xenopus laevis, Rattus norvegicus [Robison 2005, BRENDA reference 666122, Hoffman 2013, Gentzel 2015]
- CaMKIId; Homo sapiens [Masaoka 2008]
- CaMKIIdelta; Rattus norvegicus, Xenopus laevis [BRENDA reference 666122, Gentzel 2015]
- CaMKIIdelta (isozyme); Homo sapiens, Oryctolagus cuniculus [Bossuyt 2008]
- CaMKIIdelta2 (isozyme); Rattus norvegicus [Grueter 2008]
- CaMKIIdeltaA; Homo sapiens [Hoffman 2013]
- CaMKIIgamma; Rattus norvegicus, Homo sapiens, Mus musculus, Xenopus laevis [BRENDA reference 666122, Si 2008, Medvedev 2014, Gentzel 2015]
- CaMKIIgamma G2; Rattus norvegicus [Gangopadhyay 2008]
- CaMKIIgammaB; Sus scrofa, Homo sapiens [Robison 2005, Hoffman 2013]
- CaMKIV; Rattus norvegicus, Homo sapiens, Mus musculus, Oryctolagus cuniculus, Gallus gallus, Danio rerio [Zhang 2004, Pan 2005, Anderson 2004, Chow 2005, Schmitt 2005, Maier 2007, Witczak 2007, Kamata 2007a, Perez-Garcia 2008, Choi 2013, Nimura 2010, Naz 2016a, Naz 2016b, Jameel 2017]
- CaMKIV (isozyme); Homo sapiens, Mus musculus [Ishida 2008, Gaines 2008]
- CaMKK; Homo sapiens [Kukimoto-Niino 2011]
- CaMKK2; Homo sapiens [Gocher 2017]
- CASK; Rattus norvegicus, Homo sapiens, Mus musculus [Schuh 2003, Nafzger 2016, Bele 2016]
- CCaMK; Funaria hygrometrica, Medicago truncatula [D'Souza 2003, Miller 2013]
- ccamk-1; Medicago truncatula [Miller 2013]
- CDPK; Arabidopsis thaliana [Christodoulou 2004]
- CL3; Mus musculus [Takemoto-Kimura 2007]
- CLICK-III; Homo sapiens, Mus musculus [Takemoto-Kimura 2003]
- CLICK-III/CaMKIgamma; Mus musculus [Takemoto-Kimura 2007]
- CMK1; Candida albicans [Ding 2014]
- CMK2; Candida albicans [Ding 2014]
- CoPK02; Coprinopsis cinerea [Yamashita 2018]
- CPK-1; Arabidopsis thaliana [Christodoulou 2004]
- cPK2; Brassica napus [Wang 2018]
- DMI-3; Medicago truncatula [Miller 2013]
- dmi3-1; Medicago truncatula [Miller 2013]
- NCU02283; Neurospora crassa [Kumar 2014]
- NCU06177; Neurospora crassa [Kumar 2014]
- NCU09123; Neurospora crassa [Kumar 2014]
- NCU09212; Neurospora crassa [Kumar 2014]
- PK70; Funaria hygrometrica [D'Souza 2003]
- TRV25; Medicago truncatula [Miller 2013]
- type II Ca2+/calmodulin-dependent protein kinase; Candida albicans [Ding 2014]
- XCaM-KI LiKbeta; Xenopus laevis [Saneyoshi 2003]
- XCaM-KIalpha; Xenopus laevis [Saneyoshi 2003]

References:
[Zhang 2004] Zhang, T.; Brown, J.H. Role of Ca2+/calmodulin-dependent protein kinase II in cardiac hypertrophy and heart failure (2004), Cardiovasc. Res., 63, 476-486.
[Saneyoshi 2003] Saneyoshi, T.; Kume, S.; Mikoshiba, K. Calcium/calmodulin-dependent protein kinase I in Xenopus laevis (2003), Comp. Biochem. Physiol. B, 134B, 499-507.
[Pan 2005] Pan, F.; Means, A.R.; Liu, J.O. Calmodulin-dependent protein kinase IV regulates nuclear export of Cabin1 during T-cell activation (2005), EMBO J., 24, 2104-2113.
[Takemoto-Kimura 2003] Takemoto-Kimura, S.; Terai, H.; Takamoto, M.; Ohmae, S.; Kikumura, S.; Segi, E.; Arakawa, Y.; Furuyashiki, T.; Narumiya, S.; Bito, H. Molecular cloning and characterization of CLICK-III/CaMKIg, a novel membrane-anchored neuronal Ca2+/calmodulin-dependent protein kinase (CaMK) (2003), J. Biol. Chem., 278, 18597-18605.
[Schuh 2003] Schuh, K.; Uldrijan, S.; Gambaryan, S.; Roethlein, N.; Neyses, L. Interaction of the plasma membrane Ca2+ pump 4b/CI with the Ca2+/calmodulin-dependent membrane-associated kinase CASK (2003), J. Biol. Chem., 278, 9778-9783.
[Christodoulou 2004] Christodoulou, J.; Malmendal, A.; Harper, J.F.; Chazin, W.J. Evidence for differing roles for each lobe of the calmodulin-like domain in a calcium-dependent protein kinase (2004), J. Biol. Chem., 279, 29092-29100.
[Anderson 2004] Anderson, K.A.; Noeldner, P.K.; Reece, K.; Wadzinski, B.E.; Means, A.R. Regulation and function of the calcium/calmodulin-dependent protein kinase IV/protein serine/threonine phosphatase 2A signaling complex (2004), J. Biol. Chem., 279, 31708-31716.
[Chow 2005] Chow, F.A.; Anderson, K.A.; Noeldner, P.K.; Means, A.R. The autonomous activity of calcium/calmodulin-dependent protein kinase IV is required for its role in transcription (2005), J. Biol. Chem., 280, 20530-20538.
[Robison 2005] Robison, A.J.; Bass, M.A.; Jiao, Y.; MacMillan, L.B.; Carmody, L.C.; Bartlett, R.K.; Colbran, R.J. Multivalent interactions of calcium/calmodulin-dependent protein kinase II with the postsynaptic density proteins NR2B, densin-180, and alpha-actinin-2 (2005), J. Biol. Chem., 280, 35329-35336.
[D'Souza 2003] D'Souza, J.S.; Johri, M.M. Purification and characterization of a Ca2+-dependent/calmodulin-stimulated protein kinase from moss chloronema cells (2003), J. Biosci., 28, 223-233.
[BRENDA reference 666122] BRENDA reference 666122 
[Schmitt 2005] Schmitt, J.M.; Guire, E.S.; Saneyoshi, T.; Soderling, T.R. Calmodulin-dependent kinase kinase/calmodulin kinase I activity gates extracellular-regulated kinase-dependent long-term potentiation (2005), J. Neurosci., 25, 1281-1290.
[Maier 2007] Maier, L.S.; Bers, D.M. Role of Ca2+/calmodulin-dependent protein kinase (CaMK) in excitation-contraction coupling in the heart (2007), Cardiovasc. Res., 73, 631-640.
[Witczak 2007] Witczak, C.A.; Fujii, N.; Hirshman, M.F.; Goodyear, L.J. Ca2+/calmodulin-dependent protein kinase kinase-alpha regulates skeletal muscle glucose uptake independent of AMP-activated protein kinase and Akt activation (2007), Diabetes, 56, 1403-1409.
[Takemoto-Kimura 2007] Takemoto-Kimura, S.; Ageta-Ishihara, N.; Nonaka, M.; Adachi-Morishima, A.; Mano, T.; Okamura, M.; Fujii, H.; Fuse, T.; Hoshino, M.; Suzuki, S.; Kojima, M.; Mishina, M.; Okuno, H.; Bito, H. Regulation of dendritogenesis via a lipid-raft-associated Ca2+/calmodulin-dependent protein kinase CLICK-III/CaMKIgamma (2007), Neuron, 54, 755-770.
[Kamata 2007a] Kamata, A.; Sakagami, H.; Tokumitsu, H.; Sanda, M.; Owada, Y.; Fukunaga, K.; Kondo, H. Distinct developmental expression of two isoforms of Ca2+/calmodulin-dependent protein kinase kinases and their involvement in hippocampal dendritic formation (2007), Neurosci. Lett., 423, 143-148.
[Said 2008] Said, M.; Becerra, R.; Palomeque, J.; Rinaldi, G.; Kaetzel, M.A.; Diaz-Sylvester, P.L.; Copello, J.A.; Dedman, J.R.; Mundina-Weilenmann, C.; Vittone, L.; Mattiazzi, A. Increased intracellular Ca2+ and SR Ca2+ load contribute to arrhythmias after acidosis in rat heart. Role of Ca2+/calmodulin-dependent protein kinase II (2008), Am. J. Physiol. Heart Circ. Physiol., 295, H1669-H1683.
[Chen 2008] Chen, G.D.; Peng, M.L.; Wang, P.Y.; Lee, S.D.; Chang, H.M.; Pan, S.F.; Chen, M.J.; Tung, K.C.; Lai, C.Y.; Lin, T.B. Calcium/calmodulin-dependent kinase II mediates NO-elicited PKG activation to participate in spinal reflex potentiation in anesthetized rats (2008), Am. J. Physiol. Regul. Integr. Comp. Physiol., 294, R487-R493.
[Gangopadhyay 2008] Gangopadhyay, S.S.; Gallant, C.; Sundberg, E.J.; Lane, W.S.; Morgan, K.G. Regulation of Ca2+/calmodulin kinase II by a small C-terminal domain phosphatase (2008), Biochem. J., 412, 507-516.
[Grueter 2008] Grueter, C.E.; Abiria, S.A.; Wu, Y.; Anderson, M.E.; Colbran, R.J. Differential regulated interactions of calcium/calmodulin-dependent protein kinase II with isoforms of voltage-gated calcium channel beta subunits (2008), Biochemistry, 47, 1760-1767.
[Ishida 2008] Ishida, A.; Sueyoshi, N.; Shigeri, Y.; Kameshita, I. Negative regulation of multifunctional Ca2+/calmodulin-dependent protein kinases: physiological and pharmacological significance of protein phosphatases (2008), Br. J. Pharmacol., 154, 729-740.
[Wang 2008a] Wang, P.; Wang, W.P.; Sun-Zhang, W.P.; Wang, H.X.; Yan-Lou, H.X.; Fan, Y.H. Impaired spatial learning related with decreased expression of calcium/calmodulin-dependent protein kinase IIalpha and cAMP-response element binding protein in the pentylenetetrazol-kindled rats (2008), Brain Res., 1238, 108-117.
[Si 2008] Si, J.; Collins, S.J. Activated Ca2+/calmodulin-dependent protein kinase IIgamma is a critical regulator of myeloid leukemia cell proliferation (2008), Cancer Res., 68, 3733-3742.
[Yousif 2008] Yousif, M.H.; Akhtar, S.; Walther, T.; Benter, I.F. Role of Ca2+/calmodulin-dependent protein kinase II in development of vascular dysfunction in diabetic rats with hypertension (2008), Cell Biochem. Funct., 26, 256-263.
[Bossuyt 2008] Bossuyt, J.; Helmstadter, K.; Wu, X.; Clements-Jewery, H.; Haworth, R.S.; Avkiran, M.; Martin, J.L.; Pogwizd, S.M.; Bers, D.M. Ca2+/calmodulin-dependent protein kinase IIdelta and protein kinase D overexpression reinforce the histone deacetylase 5 redistribution in heart failure (2008), Circ. Res., 102, 695-702.
[Taschner 2008] Taschner, M.J.; Rafigh, M.; Lampert, F.; Schnaiter, S.; Hartmann, C. Ca2+/calmodulin-dependent kinase II signaling causes skeletal overgrowth and premature chondrocyte maturation (2008), Dev. Biol., 317, 132-146.
[Gaines 2008] Gaines, P.; Lamoureux, J.; Marisetty, A.; Chi, J.; Berliner, N. A cascade of Ca(2+)/calmodulin-dependent protein kinases regulates the differentiation and functional activation of murine neutrophils (2008), Exp. Hematol., 36, 832-844.
[Masaoka 2008] Masaoka, T.; Nishi, M.; Ryo, A.; Endo, Y.; Sawasaki, T. The wheat germ cell-free based screening of protein substrates of calcium/calmodulin-dependent protein kinase II delta (2008), FEBS Lett., 582, 1795-1801.
[Wang 2008b] Wang, Y.; Tandan, S.; Cheng, J.; Yang, C.; Nguyen, L.; Sugianto, J.; Johnstone, J.L.; Sun, Y.; Hill, J.A. Ca2+/calmodulin-dependent protein kinase II-dependent remodeling of Ca2+ current in pressure overload heart failure (2008), J. Biol. Chem., 283, 25524-25532.
[Perez-Garcia 2008] Perez-Garcia, M.J.; Gou-Fabregas, M.; de Pablo, Y.; Llovera, M.; Comella, J.X.; Soler, R.M. Neuroprotection by neurotrophic factors and membrane depolarization is regulated by calmodulin kinase IV (2008), J. Biol. Chem., 283, 4133-4144.
[Suzuki 2008] Suzuki, T.; Du, F.; Tian, Q.B.; Zhang, J.; Endo, S. Ca2+/calmodulin-dependent protein kinase IIalpha clusters are associated with stable lipid rafts and their formation traps PSD-95 (2008), J. Neurochem., 104, 596-610.
[Mizutani 2008] Mizutani, A.; Kuroda, Y.; Futatsugi, A.; Furuichi, T.; Mikoshiba, K. Phosphorylation of Homer3 by calcium/calmodulin-dependent kinase II regulates a coupling state of its target molecules in Purkinje cells (2008), J. Neurosci., 28, 5369-5382.
[Backs 2008] Backs, J.; Backs, T.; Bezprozvannaya, S.; McKinsey, T.A.; Olson, E.N. Histone deacetylase 5 acquires calcium/calmodulin-dependent kinase II responsiveness by oligomerization with histone deacetylase 4 (2008), Mol. Cell. Biol., 28, 3437-3445.
[Sanchez-Blazquez 2008] Sanchez-Blazquez, P.; Rodriguez-Munoz, M.; Montero, C.; de la Torre-Madrid, E.; Garzon, J. Calcium/calmodulin-dependent protein kinase II supports morphine antinociceptive tolerance by phosphorylation of glycosylated phosducin-like protein (2008), Neuropharmacology, 54, 319-330.
[Skibinska-Kijek 2008] Skibinska-Kijek, A.; Radwanska, A.; Kossut, M. Alpha calcium/calmodulin dependent protein kinase II in learning-dependent plasticity of mouse somatosensory cortex (2008), Neuroscience, 151, 750-757.
[Zhang 2008] Zhang, G.R.; Cheng, X.R.; Zhou, W.X.; Zhang, Y.X. Age-related expression of calcium/calmodulin-dependent protein kinase II A in the hippocampus and cerebral cortex of SAMP8 mice is modulated by anti-Alzheimers disease drugs (2008), Neuroscience, 159, 308-315.
[Jiang 2008] Jiang, X.; Lautermilch, N.J.; Watari, H.; Westenbroek, R.E.; Scheuer, T.; Catterall, W.A. Modulation of CaV2.1 channels by Ca2+/calmodulin-dependent protein kinase II bound to the C-terminal domain (2008), Proc. Natl. Acad. Sci. USA, 105, 341-346.
[Aiba 2010] Aiba, T.; Hesketh, G.G.; Liu, T.; Carlisle, R.; Villa-Abrille, M.C.; ORourke, B.; Akar, F.G.; Tomaselli, G.F. Na+ channel regulation by Ca2+/calmodulin and Ca2+/calmodulin-dependent protein kinase II in guinea-pig ventricular myocytes (2010), Cardiovasc. Res., 85, 454-463.
[Luo 2008] Luo, F.; Yang, C.; Chen, Y.; Shukla, P.; Tang, L.; Wang, L.X.; Wang, Z.J. Reversal of chronic inflammatory pain by acute inhibition of Ca2+/calmodulin-dependent protein kinase II (2008), J. Pharmacol. Exp. Ther., 325, 267-275.
[Chen 2009] Chen, Y.; Luo, F.; Yang, C.; Kirkmire, C.M.; Wang, Z.J. Acute inhibition of Ca2+/calmodulin-dependent protein kinase II reverses experimental neuropathic pain in mice (2009), J. Pharmacol. Exp. Ther., 330, 650-659.
[Matsumoto 2008b] Matsumoto, S.; Murozono, M.; Nagaoka, D.; Matsuoka, S.; Takeda, A.; Narita, H.; Watanabe, S.; Isshiki, A.; Watanabe, Y. Isoflurane inhibits protein kinase Cgamma and calcium/calmodulin dependent protein kinase ii-alpha translocation to synaptic membranes in ischemic mice brains (2008), Neurochem. Res., 33, 2302-2309.
[Perrino 2011] Perrino, B.A. Regulation of gastrointestinal motility by Ca2+/calmodulin-stimulated protein kinase II (2011), Arch. Biochem. Biophys., 510, 174-181.
[Hoffman 2013] Hoffman, L.; Farley, M.M.; Waxham, M.N. Calcium-calmodulin-dependent protein kinase II isoforms differentially impact the dynamics and structure of the actin cytoskeleton (2013), Biochemistry, 52, 1198-1207.
[Choi 2013] Choi, Y.H.; Ann, E.J.; Yoon, J.H.; Mo, J.S.; Kim, M.Y.; Park, H.S. Calcium/calmodulin-dependent protein kinase IV (CaMKIV) enhances osteoclast differentiation via the up-regulation of Notch1 protein stability (2013), Biochim. Biophys. Acta, 1833, 69-79.
[Salzano 2012] Salzano, M.; Rusciano, M.R.; Russo, E.; Bifulco, M.; Postiglione, L.; Vitale, M. Calcium/calmodulin-dependent protein kinase II (CaMKII) phosphorylates Raf-1 at serine 338 and mediates Ras-stimulated Raf-1 activation (2012), Cell Cycle, 11, 2100-2106.
[Hoffman 2011] Hoffman, L.; Stein, R.A.; Colbran, R.J.; Mchaourab, H.S. Conformational changes underlying calcium/calmodulin-dependent protein kinase II activation (2011), EMBO J., 30, 1251-1262.
[Nimura 2010] Nimura, T.; Sugiyama, Y.; Sueyoshi, N.; Shigeri, Y.; Ishida, A.; Kameshita, I. A minimum size homologue of Ca2+/calmodulin-dependent protein kinase IV naturally occurring in zebrafish (2010), J. Biochem., 147, 857-865.
[Coultrap 2010] Coultrap, S.J.; Buard, I.; Kulbe, J.R.; DellAcqua, M.L.; Bayer, K.U. CaMKII autonomy is substrate-dependent and further stimulated by Ca2+/calmodulin (2010), J. Biol. Chem., 285, 17930-17937.
[Kukimoto-Niino 2011] Kukimoto-Niino, M.; Yoshikawa, S.; Takagi, T.; Ohsawa, N.; Tomabechi, Y.; Terada, T.; Shirouzu, M.; Suzuki, A.; Lee, S.; Yamauchi, T.; Okada-Iwabu, M.; Iwabu, M.; Kadowaki, T.; Minokoshi, Y.; Yokoyama, S. Crystal structure of the Ca2+/calmodulin-dependent protein kinase kinase in complex with the inhibitor STO-609 (2011), J. Biol. Chem., 286, 22570-22579.
[Ashpole 2012] Ashpole, N.M.; Herren, A.W.; Ginsburg, K.S.; Brogan, J.D.; Johnson, D.E.; Cummins, T.R.; Bers, D.M.; Hudmon, A. Ca2+/calmodulin-dependent protein kinase II (CaMKII) regulates cardiac sodium channel NaV1.5 gating by multiple phosphorylation sites (2012), J. Biol. Chem., 287, 19856-19869.
[Sierra 2013] Sierra, A.; Zhu, Z.; Sapay, N.; Sharotri, V.; Kline, C.F.; Luczak, E.D.; Subbotina, E.; Sivaprasadarao, A.; Snyder, P.M.; Mohler, P.J.; Anderson, M.E.; Vivaudou, M.; Zingman, L.V.; Hodgson-Zingman, D.M. Regulation of cardiac ATP-sensitive potassium channel surface expression by calcium/calmodulin-dependent protein kinase II (2013), J. Biol. Chem., 288, 1568-1581.
[Kumar 2014] Kumar, R.; Tamuli, R. Calcium/calmodulin-dependent kinases are involved in growth, thermotolerance, oxidative stress survival, and fertility in Neurospora crassa (2014), Arch. Microbiol., 196, 295-305.
[Ding 2014] Ding, X.; Yu, Q.; Zhang, B.; Xu, N.; Jia, C.; Dong, Y.; Chen, Y.; Xing, L.; Li, M. The type II Ca2+/calmodulin-dependent protein kinases are involved in the regulation of cell wall integrity and oxidative stress response in Candida albicans (2014), Biochem. Biophys. Res. Commun., 446, 1073-1078.
[Naz 2016a] Naz, H.; Shahbaaz, M.; Bisetty, K.; Islam, A.; Ahmad, F.; Hassan, M.I. Effect of pH on the structure, function, and stability of human calcium/calmodulin-dependent protein kinase IV: combined spectroscopic and MD simulation studies (2016), Biochem. Cell Biol., 94, 221-228.
[Naz 2016b] Naz, H.; Jameel, E.; Hoda, N.; Shandilya, A.; Khan, P.; Islam, A.; Ahmad, F.; Jayaram, B.; Hassan, M.I. Structure guided design of potential inhibitors of human calcium-calmodulin dependent protein kinase IV containing pyrimidine scaffold (2016), Bioorg. Med. Chem. Lett., 26, 782-788.
[Nafzger 2016] Nafzger, S.; Rougier, J.S. Calcium/calmodulin-dependent serine protein kinase CASK modulates the L-type calcium current (2016), Cell Calcium, 61, 10-21.
[Medvedev 2014] Medvedev, S.; Stein, P.; Schultz, R.M. Specificity of calcium/calmodulin-dependent protein kinases in mouse egg activation (2014), Cell Cycle, 13, 1482-1488.
[Fischer 2013] Fischer, T.H.; Herting, J.; Tirilomis, T.; Renner, A.; Neef, S.; Toischer, K.; Ellenberger, D.; Foerster, A.; Schmitto, J.D.; Gummert, J.; Schoendube, F.A.; Hasenfuss, G.; Maier, L.S.; Sossalla, S. Ca2+/calmodulin-dependent protein kinase II and protein kinase A differentially regulate sarcoplasmic reticulum Ca2+ leak in human cardiac pathology (2013), Circulation, 128, 970-981.
[Magupalli 2013] Magupalli, V.; Mochida, S.; Yan, J.; Jiang, X.; Westenbroek, R.; Nairn, A.; Scheuer, T.; Catterall, W. Ca2+-independent activation of Ca2+/Calmodulin-dependent protein kinase II bound to the C-terminal domain of CaV2.1 calcium channels (2013), J. Biol. Chem., 288, 4637-4648.
[Coultrap 2014] Coultrap, S.J.; Bayer, K.U. Nitric oxide induces Ca2+-independent activity of the Ca2+/calmodulin-dependent protein kinase II (CaMKII) (2014), J. Biol. Chem., 289, 19458-19465.
[Bele 2016] Bele, T.; Fabbretti, E. The scaffold protein calcium/calmodulin-dependent serine protein kinase controls ATP release in sensory ganglia upon P2X3 receptor activation and is part of an ATP keeper complex (2016), J. Neurochem., 138, 587-597.
[Gentzel 2015] Gentzel, M.; Schille, C.; Rauschenberger, V.; Schambony, A. Distinct functionality of dishevelled isoforms on Ca2+/calmodulin-dependent protein kinase 2 (CamKII) in Xenopus gastrulation (2015), Mol. Biol. Cell, 26, 966-977.
[Miller 2013] Miller, J.B.; Pratap, A.; Miyahara, A.; Zhou, L.; Bornemann, S.; Morris, R.J.; Oldroyd, G.E. Calcium/calmodulin-dependent protein kinase is negatively and positively regulated by calcium, providing a mechanism for decoding calcium responses during symbiosis signaling (2013), Plant Cell, 25, 5053-5066.
[Yamashita 2018] Yamashita, M.; Sueyoshi, N.; Yamada, H.; Katayama, S.; Senga, Y.; Takenaka, Y.; Ishida, A.; Kameshita, I.; Shigeri, Y. Characterization of CoPK02, a Ca2+/calmodulin-dependent protein kinase in mushroom Coprinopsis cinerea (2018), Biosci. Biotechnol. Biochem., 82, 1335-1343 .
[Jameel 2017] Jameel, E.; Naz, H.; Khan, P.; Tarique, M.; Kumar, J.; Mumtazuddin, S.; Ahamad, S.; Islam, A.; Ahmad, F.; Hoda, N.; Hassan, M. Design, synthesis, and biological evaluation of pyrimidine derivatives as potential inhibitors of human calcium/calmodulin-dependent protein kinase IV (2017), Chem. Biol. Drug Des., 89, 741-754 .
[Yavuz 2020] Yavuz, M.; Ayd?n, B.; Carcak, N.; Akman, O.e.; Raci Yananli, H.; Onat, F. Atipamezole, a specific alpha2A antagonist, suppresses spike-and-wave discharges and alters Ca2+ /calmodulin-dependent protein kinase II in the thalamus of genetic absence epilepsy rats (2020), Epilepsia, 61, 2825-2835 .
[Wang 2018] Wang, W.; Zhang, H.; Wei, X.; Yang, L.; Yang, B.; Zhang, L.; Li, J.; Jiang, Y. Functional characterization of calcium-dependent protein kinase (CPK) 2 gene from oilseed rape (Brassica napus L.) in regulating reactive oxygen species signaling and cell death control (2018), Gene, 651, 49-56 .
[Wang 2019] Wang, W.X.; Lai, F.X.; Wan, P.J.; Fu, Q.; Zhu, T.H. Molecular characterization of Ca2+/calmodulin-dependent protein kinase II isoforms in three rice planthoppers - Nilaparvata lugens, Laodelphax striatellus, and Sogatella furcifera (2019), Int. J. Mol. Sci., 20, 3014 .
[Gocher 2017] Gocher, A.; Azabdaftari, G.; Euscher, L.; Dai, S.; Karacosta, L.; Franke, T.; Edelman, A. Akt activation by Ca2+/calmodulin-dependent protein kinase kinase 2 (CaMKK2) in ovarian cancer cells (2017), J. Biol. Chem., 292, 14188-14204 .